NFAT5: pathway-derived functional interactions
Reactome functional interaction network. Organism: Homo sapiens.

NFAT5 is acted on by [expression control] EP300.